Lipid IV(A) biosynthesis in Herminiimonas arsenicoxydans

Class: Glycolipid biosynthesis

Sub-pathway: lipid IV(A) from (3R)-3-hydroxytetradecanoyl-[acyl-carrier-protein] and UDP-N-acetyl-alpha-D-glucosamine
Step 1 of 6: Acyl-[acyl-carrier-protein]--UDP-N-acetylglucosamine O-acyltransferase, gene lpxA (HEAR1347), UniProt A4G4T3, EC 2.3.1.129
  a (3R)-hydroxyacyl-[ACP] + UDP-N-acetyl-alpha-D-glucosamine = a UDP-3-O-[(3R)-3-hydroxyacyl]-N-acetyl-alpha-D-glucosamine + holo-[ACP] [RHEA:67812]
  Location: Cytoplasm
  Function: Involved in the biosynthesis of lipid A, a phosphorylated glycolipid that anchors the lipopolysaccharide to the outer membrane of the cell.
  Evidence for the pathway: by sequence model
Step 6 of 6: Tetraacyldisaccharide 4'-kinase, gene lpxK (HEAR2490), UniProt A4G7Y1, EC 2.7.1.130
  a lipid A disaccharide + ATP = a lipid IVA + ADP + H(+) [RHEA:67840]
  Evidence for the pathway: by sequence model
